TACR1 (tachykinin receptor 1)
Signalling relations curated in SPIKE. Organism: Homo sapiens.

- Member of: Rhodopsin-beta (family)